MNXR163668: reaction in the MetaNetX namespace

Reaction: crocetin = crocetin dialdehyde
Not balanced or not checked.
Compounds:
- crocetin (MNXM3952; chebi:62767), C20H22O4, charge -2, SMILES CC(/C=C/C=C(\C)C(=O)[O-])=C\C=C\C=C(C)\C=C\C=C(/C)C(=O)[O-]
- crocetin dialdehyde (MNXM4535; chebi:53166), C20H24O2, charge 0, SMILES C/C(C=O)=C\C=C\C(C)=C\C=C\C=C(C)\C=C\C=C(/C)C=O

The same reaction in each source database:
- KEGG R12135: Crocetin dialdehyde <=> Crocetin
